Reaction: UDPglucuronate + 6alpha-Hydroxyprogesterone <-> UDP + 6alpha-Hydroxyprogesterone glucuronide (SABIO-RK)

Homo sapiens: glucuronosyltransferase (EC 2.4.1.17).
  - 6alpha-Hydroxyprogesterone + UDPglucuronate => 6alpha-Hydroxyprogesterone glucuronide + UDP; rate law Michaelis-Menten; pH 7.4, 37 °C; concentration(unknown compound) 0.2 mg/ml, Km(6alpha-Hydroxyprogesterone) 9.4e-05 ± 2.2e-05 M, concentration(6alpha-Hydroxyprogesterone) 1e-05 to 0.00025 M, concentration(UDPglucuronate) 0.005 M, Vmax 3.047e-08 ± 1.238e-08 mol s^-1 g^-1
  - UDPglucuronate + 6alpha-Hydroxyprogesterone => UDP + 6alpha-Hydroxyprogesterone glucuronide; rate law Michaelis-Menten; recombinant; pH 7.4, 37 °C; concentration(UDPglucuronate) 0.005 M, concentration(unknown compound) 0.2 mg/ml, Km(6alpha-Hydroxyprogesterone) 5.5e-05 ± 5e-06 M, Vmax 4.483e-09 ± 1.5e-10 mol s^-1 g^-1, concentration(6alpha-Hydroxyprogesterone) 1e-05 to 0.00025 M